SEPHS1 (Homo sapiens): relations recorded in KEGG
These relations were computed from reaction records, so a cited paper may support only one of the underlying steps.

SEPHS1 catalyses a step that follows the step catalysed by AACS; AARS2; ADPRM; AK3; CARNS1; CARS2; DARS1; ENTPD3; FARSA; FHIT; GARS1; HARS2; IARS1; IARS2; KARS1; LARS2; NARS1; NUDT12; NUDT2; NUDT5; NUDT9; PARS2; PDE10A; PDE11A; PDE1A.
SEPHS1 catalyses a step that follows the step catalysed by PDE1B; PDE1C; PDE2A; PDE3A; PDE3B; PDE4A; PDE4B; PDE4C; PDE4D; PDE5A; PDE6A; PDE6B; PDE6C; PDE6D; PDE6G; PDE6H; PDE7A; PDE7B; PDE8A; PDE8B; PDE9A; RARS1; RARS2; SARS1; SARS2.
SEPHS1 catalyses a step that follows the step catalysed by TARS2; VARS1; WARS2; YARS2.
SEPHS1 catalyses a step that precedes the step catalysed by CARNS1.